Ortholog: 21S rRNA (uridine2791-2'-O)-methyltransferase
KEGG ortholog K15508
Symbol: MRM2
EC: 2.1.1.168

## Genes in model organisms
Saccharomyces cerevisiae (budding yeast): MRM2
Schizosaccharomyces pombe (fission yeast): mrm2
